Model of tumor heterogeneity
Advanced Treatment for Basal Cell Carcinomas. Scott X. Atwood, et al. Cold Spring Harb Perspect Med. 2014 Jul;4(7):a013581. PMC4066644, F2

Model of tumor heterogeneity. A normal cell (green) can convert to a tumor cell (purple) by acquiring an HH pathway mutation. As the tumor cell divides, clonal populations (blue) can gain secondary mutations that promote drug resistance. When SMO antagonist is applied, tumors with no resistant clones will shrink, whereas tumors with resistant clones will continue to grow.

Candidate Homo sapiens genes, from OCR of the figure and alias matching: SHH, PTCH1, SMO
